GRK3 (G protein-coupled receptor kinase 3)
Homo sapiens, PhosphoSitePlus kinase-substrate dataset

Notation: residue and position, then seven residues on each side, with modifiable residues in lower case

Substrates (6):
- ADRB2 (adrenoceptor beta 2): S355 KAyGNGyssNGNtGE (in vivo and in vitro); S356 AyGNGyssNGNtGEQ (in vivo and in vitro)
- CCR5 (C-C motif chemokine receptor 5): S337 EAPERAssVyTRstG (in vivo); S342 AssVyTRstGEQEIs (in vivo); S336 QEAPERAssVyTRst (in vivo); S349 stGEQEIsVGL____ (in vivo)
- OPRD1 (opioid receptor delta 1): T361 RERVtACtPsDGPGG (in vivo); S363 RVtACtPsDGPGGGA (in vivo)
- OPRL1 (opioid related nociceptin receptor 1): S346 LRRDVQVsDRVRsIA (in vivo); S351 QVsDRVRsIAKDVAL (in vivo); S363 VALACKtsETVPRPA (in vivo); T362 DVALACKtsETVPRP (in vivo)
- SSTR2 (somatostatin receptor 2): S341 GTDDGERsDsKQDKS (in vivo); S343 DDGERsDsKQDKSRL (in vivo)
- TBXA2R (thromboxane A2 receptor): S357 RLPGSSDsRASASRA (in vivo); S239 AQQRPRDsEVEMMAQ in 7tm_1 (in vivo)
